EC 1.5.1.11: D-octopine dehydrogenase (BRENDA) (part 3 of 3)
Reaction: N2-(D-1-carboxyethyl)-L-arginine + NAD+ + H2O = L-arginine + pyruvate + NADH + H+

Source tissue:
- enzyme tissue distribution and expression analysis; Pinna nobilis [Lagana 2014]
- adductor; Chlamys opercularis, Pecten maximus, Mytilus edulis, Pecten jacobaeus, Cerastoderma edule, Acanthocardia tuberculata [Mulcahy 1997, Gäde 1984, Zettlmeissl 1984, Storey 1982, Gδde 1980, Gäde 1979, van Os 2012]
- adductor (anodally migrating isoform); Ruditapes decussatus [Santulli 1992]
- adductor (no activity detected); Haliotis rufescens [Hammen 1991]
- adductor (striated adductor muscle, 2 enzyme form A and B); Pecten maximus [Monneuse-Doublet 1980]
- adductor muscle (ODH is the major opine dehydrogenase in the adductor muscle); Pinna nobilis [Lagana 2014]
- brain; Sepia officinalis [Storey 1982, Storey 1979]
- coral nubbin; Montipora capitata [Murphy 2016]
- crown gall (cell lines of); Phaseolus vulgaris, Nicotiana tabacum, Catharanthus roseus [Birnberg 1977, Schrimsher 1982, Birnberg 1983]
- crown gall (induced by Agrobacterium tumefaciens); Helianthus annuus [Hack 1980]
- crown gall (the structural gene for octopine synthase is located in a central portion of the T-DNA of Agrobacterium tumefaciens Ti plasmid); Helianthus annuus [Hack 1980, Murai 1982]
- digestive gland; Mytilus edulis, Pecten jacobaeus, Buccinum undatum, Mytilus galloprovincialis [Gδde 1980, Vazquez-Dorado 2011]
- foot muscle; Haliotis rufescens, Mytilus edulis, Cerastoderma edule, Glycymeris glycymeris, Arctica islandica, Buccinum undatum, Acanthocardia tuberculata [Hammen 1991, Storey 1982, Gδde 1980]
- foot muscle (anodally migrating isoform); Ruditapes decussatus [Santulli 1992]
- gill; Mytilus edulis, Pecten jacobaeus, Buccinum undatum, Pinna nobilis [Gδde 1980, Lagana 2014]
- gill (anodally migrating isoform); Ruditapes decussatus [Santulli 1992]
- heart; Concholepas concholepas [Carvajal 1994]
- hepatopancreas (hepatopancreas-specific cathodally migrating form); Ruditapes decussatus [Santulli 1992]
- hepatopancreas (very low enzyme content); Pinna nobilis [Lagana 2014]
- mantle; Pinna nobilis [Lagana 2014]
- mantle muscle; Loligo vulgaris, Calliactis parasitica, Sepia officinalis, Pecten jacobaeus [Mulcahy 1997, Storey 1982, Gδde 1980, Storey 1979]
- mantle muscle (anodally migrating isoform); Ruditapes decussatus [Santulli 1992]
- mantle tissue; Loligo vulgaris [Gδde 1980]
- muscle; Pecten maximus [Mueller 2007, Smits 2008a]
- muscle (adductor muscle); Pecten maximus [Smits 2010]
- optic lobe; Loligo vulgaris, Pecten jacobaeus [Gδde 1980]
- pedal muscle; Calliactis parasitica [Storey 1982]
- radular muscle; Buccinum undatum [Gδde 1980]

Variants:
- C148A (the mutant shows reduced activity); Pecten maximus [Mueller 2007]
- C148S (the mutant shows reduced activity and is only slightly inhibited by 5,5'-dithiobis(2-nitrobenzoic acid) and p-chloromercuribenzoate); Pecten maximus [Mueller 2007]
- D329A (the mutation results in strong increases in Km and decreases in kcat values for pyruvate and L-arginine, but has little effect on the Km and kcat values for NADH); Pecten maximus [Mueller 2007]
- H212A (the mutation results in strong increases in Km and decreases in kcat values for pyruvate and L-arginine, but has little effect on the Km and kcat values for NADH); Pecten maximus [Mueller 2007]
- Q118A (reduced activity); Pecten maximus [Smits 2008a]
- Q118D (reduced activity); Pecten maximus [Smits 2008a]
- R324A (the mutation results in strong increases in Km and decreases in kcat values for pyruvate and L-arginine, but has little effect on the Km and kcat values for NADH); Pecten maximus [Mueller 2007]

Subunits:
- x * 44300, calculated from amino acid sequence; Mytilus galloprovincialis [Vazquez-Dorado 2011]
- x * 70000, GST-tagged enzyme, SDS-PAGE; Mytilus galloprovincialis [Vazquez-Dorado 2011]
- monomer (1 * 34900, SDS-PAGE); Metridium senile [Walsh 1981]
- monomer (1 * 35800, equilibrium sedimentation with guanidine hydrochloride); Pecten maximus [Olomucki 1972]
- monomer (1 * 38000, SDS-PAGE); Helianthus annuus [Hack 1980]
- monomer (1 * 41500, SDS-PAGE); Cerebratulus lacteus [Gäde 1984]
- monomer (1 * 43000, enzyme form A and B, SDS-PAGE); Pecten maximus [Monneuse-Doublet 1980]
- monomer (1 * 46000, SDS-PAGE); Pecten maximus [Olomucki 1972]

Molecular weight:
- 34900 Da (1 * 34900, SDS-PAGE); Metridium senile [Walsh 1981]
- 35800 Da (1 * 35800, equilibrium sedimentation with guanidine hydrochloride); Pecten maximus [Olomucki 1972]
- 37000 Da (gel filtration); Cerastoderma edule [Gδde 1976]
- 38000 Da (1 * 38000, SDS-PAGE); Helianthus annuus [Hack 1980]
- 38000 Da (equilibrium sedimentation); Pecten maximus [Olomucki 1972]
- 39000 Da (gel filtration); Helianthus annuus [Hack 1980]
- 39000 Da (ultracentrifugal studies); Cerebratulus lacteus [Gäde 1984]
- 40000 Da (gel filtration); Metridium senile [Walsh 1981]
- 41500 Da (1 * 41500, SDS-PAGE); Cerebratulus lacteus [Gäde 1984]
- 43000 Da (1 * 43000, enzyme form A and B, SDS-PAGE); Pecten maximus [Monneuse-Doublet 1980]
- 43000 Da (His-tagged recombinant enzyme, SDS-PAGE); Pecten maximus [Mueller 2007]
- 43300 Da (calculated from sequence of cDNA); Pecten maximus [Mueller 2007]
- 44300 Da (x * 44300, calculated from amino acid sequence); Mytilus galloprovincialis [Vazquez-Dorado 2011]
- 46000 Da (1 * 46000, SDS-PAGE); Pecten maximus [Olomucki 1972]
- 52000 Da (gel filtration); Concholepas concholepas [Carvajal 1994]
- 70000 Da (gel filtration); Mytilus galloprovincialis [Vazquez-Dorado 2011]

pH optimum:
- 5.2 (with Lys or Orn as substrate); Catharanthus roseus [Birnberg 1983]
- 6-6.6 (with Arg or His as substrate); Catharanthus roseus [Birnberg 1983]
- 6.2; Mytilus galloprovincialis [Vazquez-Dorado 2011]
- 6.5 (enzyme form A and B, octopine formation); Pecten maximus [Monneuse-Doublet 1980]
- 6.7 (octopine formation); Pecten jacobaeus [Zettlmeissl 1984]
- 6.8 (octopine formation); Cerastoderma edule [Gδde 1976]
- 7; Cerebratulus lacteus [Gäde 1984]
- 7 (assay at); Pinna nobilis, Potamopyrgus antipodarum [Lagana 2014, Paolucci 2020]
- 7.2 (assay at); Montipora capitata [Murphy 2016]
- 7.8 (assay at); Octopus vulgaris [Morales 2017]
- 8.6; Concholepas concholepas [Carvajal 1994]
- 8.7 (octopine oxidation); Cerastoderma edule [Gδde 1976]
- 9 (assay at); Agrobacterium tumefaciens [Watanabe 2015]
- 9.2 (octopine oxidation); Catharanthus roseus [Birnberg 1983]
- 9.5 (octopine oxidation); Pecten jacobaeus [Zettlmeissl 1984]
- 9.7 (enzyme form A and B, octopine oxidation); Pecten maximus [Monneuse-Doublet 1980]

pH range:
- 6-8 (about 70% of maximal activity at pH 6 and pH 8); Cerebratulus lacteus [Gäde 1984]

Temperature optimum:
- 20 °C (assay at); Potamopyrgus antipodarum [Paolucci 2020]
- 25 °C (assay at); Pinna nobilis, Octopus vulgaris [Lagana 2014, Morales 2017]
- 28 °C (assay at); Montipora capitata [Murphy 2016]
- 30 °C (assay at); Agrobacterium tumefaciens [Watanabe 2015]

pI:
- 5.35 (theoretical value); Pecten maximus [Mueller 2007]
- 5.9 (calculated from amino acid sequence); Mytilus galloprovincialis [Vazquez-Dorado 2011]

pH stability:
- enzyme form B is more sensitive to alkaline treatments than enzyme form A; Pecten maximus [Monneuse-Doublet 1980]
- 6.5-8.5 (4°C, stable. Loses most of its activity after 24 h at lower or higher pH-values); Catharanthus roseus [Birnberg 1983]

Thermal stability:
- 41 °C (half-denaturation time: 40 min, enzyme forms A and B); Pecten maximus [Monneuse-Doublet 1980]

Stability:
- the apoenzyme is protected against inactivation by NADP+; Catharanthus roseus [Birnberg 1983]

Storage:
- -30°C, buffer containing glycerol, NADPH and 2-mercaptoethanol, stable for many weeks; Helianthus annuus [Hack 1980]

Oxidation stability:
- irreversible inactivation by photooxidation in presence of rose bengal; Pecten maximus [Thome-Beau 1973]

Crystal structure:
- His-tag-induced crystallization of OcDH is found to be dependent on the length of the His tag. OcDH-tagless and His6-tagged OcDH do not yield crystals. The purified His5-tagged OcDH yields small crystals. Together with the coenzyme NADH the crystals obtained are single and diffract to 2.1 A resolution. Two distinct domains can be found in OcDH: an NADH-dependent glycerol-3-phosphate dehydrogenase-like domain (domain I) and an octopine dehydrogenase specific domain (domain II; Interpro database). Each domain comprises approximately half of the protein, with domain I containing the classic Rossman fold of dinucleotide-binding proteins; Pecten maximus [Smits 2008b]
- in complex with NADH and agmatine, to 2.8 A resolution; Pecten maximus [Smits 2010]
- in complex with NADH, hanging drop vapour diffusion method, using 100 mM MES, pH 7.0, and Na-citrate ranging from 1.0 to 1.2 M in a 1:1 ratio, at 12°C; Pecten maximus [Smits 2008a]

Cloning:
- expressed in Escherichia coli BL21 cells; Mytilus galloprovincialis [Vazquez-Dorado 2011]
- expressed in Escherichia coli ER2566 cells; Pecten maximus [Smits 2008a]
- expressed in Escherichia coli strain ER2566; Pecten maximus [van Os 2012]
- expressed in Escherichia coli with a C-terminal penta His-tag; Pecten maximus [Mueller 2007]
- gene ocs, DNA and amino acid sequence determination, analysis, and comparisons, genetic structure, phylogenetic analysis, recombinant expression of N-terminally His6-tagged enzyme in Escherichia coli strain BL21(DE3); Agrobacterium tumefaciens [Watanabe 2015]
- OcDH is cloned and expressed tagless (OcDH-tagless), as a His5-tagged OcDH (OcDH-His5) and as a His6-tagged OcDH variant (OcDHLEHis6) in Escherichia coli. The His tag is always placed at the C-terminus; Pecten maximus [Smits 2008b]

Purification:
- 2 isoenzymes: A and B; Pecten jacobaeus [Zettlmeissl 1984]
- ammonium sulfate precipitation, Ni2+-NTA column chromatography, and Sephadex G-100 gel filtration; Pecten maximus [Smits 2008a]
- crown-gall tumor-tissue induced by Agrobacterium tumefaciens; Helianthus annuus, Catharanthus roseus [Hack 1980, Birnberg 1983]
- glutathione Sepharose column chromatography; Mytilus galloprovincialis [Vazquez-Dorado 2011]
- His5-tagged OcDH and His6-tagged OcDH are purified by Ni-NTA chromatography, yielding almost 20 mg homogenous enzyme per litre of cell culture (purity greater than 98%). The purification of OcDH-tagless requires several chromatographic steps and yields 3-5 mg per litre of cell culture, with a purity of more than 98%; Pecten maximus [Smits 2008b]
- Ni-NTA affinity chromatography and Sephadex G-100 gel filtration; Pecten maximus [Mueller 2007]
- recombinant His6-tagged enzyme from Escherichia coli strain BL21(DE3) by nickel affinity chromatography, ultrafiltration, dialysis, and gel filtration; Agrobacterium tumefaciens [Watanabe 2015]
- the biospecific chromatographic affinity purification is not applicable to the purification of the enzyme from Monodonta lineate; Phorcus lineatus [Mulcahy 1997]
- the biospecific chromatographic affinity purification is not applicable to the purification of the enzyme from Mytilus edulis; Mytilus edulis [Mulcahy 1997]

Renaturation:
- kinetic of renaturation. A fast process involves the formation of a structured intermediate; Pecten jacobaeus [Teschner 1987]
- refolding kinetics. Upon reactivation after short denaturation of less than 8 s, about 25% of the activity is recovered in a fast initial phase of 20 s. The slow phase of reactivation, which predominates after long-term denaturation, is determined by a single-first-order reaction; Pecten jacobaeus [Zettlmeissl 1984]

Application:
- molecular biology (His-tag-induced crystallization of OcDH is found to be dependent on the length of the His tag); Pecten maximus [Smits 2008b]

Names used:
- flavin-containing opine dehydrogenase; Agrobacterium tumefaciens [Watanabe 2015]
- N2-(D-1-carboxyethyl)-L-arginine:NAD+ oxidoreductase; Pecten maximus [Smits 2008a]
- N2-(D-1-carboxyethyl)-L-arginine:NAD+-oxidoreductase; Pecten maximus [Mueller 2007, van Os 2012]
- OcDH; Pecten maximus, Mytilus galloprovincialis [Smits 2008b, Vazquez-Dorado 2011, van Os 2012]
- OcDH (catalyzes the reductive condensation of L-arginine and pyruvate to octopine during escape swimming in great scallop, oxidizes glycolytically born NADH to NAD+, thus sustaining anaerobic ATP provision during short periods of strenuous muscular activity); Pecten maximus [Smits 2008a]
- OCS; Agrobacterium tumefaciens [Watanabe 2015]
- Octopine dehydrogenase; Pecten maximus, Octopus vulgaris [Mueller 2007, Smits 2008a, Smits 2008b, Morales 2017]
- Octopine synthase; Agrobacterium tumefaciens [Watanabe 2015]
- ODH; Pecten maximus, Pinna nobilis, Montipora capitata, Octopus vulgaris, Potamopyrgus antipodarum [Mueller 2007, Lagana 2014, Murphy 2016, Morales 2017, Paolucci 2020]
- pTi_008; Agrobacterium tumefaciens [Watanabe 2015]

References:
[Mulcahy 1997] Mulcahy, P.; Griffin, T.; O'Carra, P. Biospecific affinity chromatographic purification of octopine dehydrogenase from molluscs (1997), Protein Expr. Purif., 9, 109-114.
[Carvajal 1994] Carvajal, N.; Vega, E.; Erices, A.; Bustos, D.; Torres, C. Lactate dehydrogenase, alanopine dehydrogenase and octopine dehydrogenase from heart of Concholepas concholepas (gastropoda: muricidae) (1994), Comp. Biochem. Physiol. B, 108, 543-550.
[Santulli 1992] Santulli, A.; Wilkins, N.P.; D'Amelio, V. Two tissue-specific loci for octopine dehydrogenase in Tapes decussatus (bivalvia, veneridae) (1992), Comp. Biochem. Physiol. B, 102, 409-411.
[Gäde 1984] Gäde, G.; Carlsson, K.H. Purification and characterisation of octopine dehydrogenase from marine nemertean Cerebratulus lactus (anopla: heteronemerta): comparison with scallop octopine dehydrogenase (1984), Mar. Biol., 79, 39-45.
[Teschner 1987] Teschner, W.; Rudolph, R.; Garel, J.R. Intermediates on the folding pathway of octopine dehydrogenase from Pecten jacobaeus (1987), Biochemistry, 26, 2791-2796.
[Zettlmeissl 1984] Zettlmeissl, G.; Teschner, W.; Rudolph, R.; Jaenicke, R.; Gδde, G. Isolation, physicochemical properties, and folding of octopine dehydrogenase from Pecten jacobeus (1984), Eur. J. Biochem., 143, 401-407.
[Hammen 1991] Hammen, C.S.; Bullock, R.C. Opine oxidoreductases in brachiopods, bryozoans, phoronids and molluscs (1991), Biochem. Syst. Ecol., 19, 263-269.
[Storey 1982] Storey, K.B.; Dando, P.R. Substrate specificities of octopine dehydrogenases from marine invertebrates (1982), Comp. Biochem. Physiol. B, 73, 521-528.
[Gδde 1980] Gδde, G. A comparative study of octopine dehydrogenase isoenzymes in gastropod, bivalve and cephalopod molluscs (1980), Comp. Biochem. Physiol. B, 67, 575-582.
[Gäde 1979] Gäde, G.; Head, E.J.H. A rapid method for the purification of octopine dehydrogenase for determination of cell metabolites (1979), Experientia, 35, 304-305.
[Thome-Beau 1973] Thome-Beau, F.; Olomucki, A. Presence of a single essential histidyl residue in octopine dehydrogenase as shown by photooxidation (1973), Eur. J. Biochem., 39, 557-562.
[Storey 1979] Storey, K.B.; Storey, J.M. Kinetic characterization of tissue-specific isozymes of octopine dehydrogenase from mantle muscle and brain of Sepia officinalis (1979), Eur. J. Biochem., 93, 545-552.
[Monneuse-Doublet 1980] Monneuse-Doublet, M.O.; Lefebure, F.; Olomucki, A. Isolation and characterization of two molecular forms of octopine dehydrogenase from Pecten maximus L. (1980), Eur. J. Biochem., 108, 261-269.
[Olomucki 1972] Olomucki, A.; Huc, C.; Lefebure, F.; van Thoai, N. Octopine dehydrogenase. Evidence for a single-chain structure (1972), Eur. J. Biochem., 28, 261-268.
[Walsh 1981] Walsh, P.J. Purification and characterization of two allozymic forms of octopine dehydrogenase from california populations of Metridium senile (1981), J. Comp. Physiol., 143, 213-222.
[Gδde 1976] Gδde, G. Octopine dehydrogenase in the cockle Cardium edule (1976), Biochem. Soc. Trans., 4, 433-436.
[Hack 1980] Hack, E.; Kemp, J.D. Purification and characterization of the crown gall-specific enzyme, octopine synthase (1980), Plant Physiol., 65, 949-955.
[Birnberg 1977] Birnberg, P.R.; Lippincott, B.B.; Lippincott, J.A. Two octopine dehydrogenases in crown-gall tumor tissue (1977), Phytochemistry, 16, 647-650.
[Schrimsher 1982] Schrimsher, J.L.; Taylor, K.B. Octopine dehydrogenase from crown gall tumor and from Pecten maximus. Oxidation of (4R)- and (4S)-[4-3H]NADH (1982), J. Biol. Chem., 257, 8953-8956.
[Murai 1982] Murai, N.; Kemp, J.D. Octopine synthase mRNA isolated from sunflower crown gall callus is homologous to the Ti plasmid of Agrobacterium tumefaciens (1982), Proc. Natl. Acad. Sci. USA, 79, 86-90.
[Birnberg 1983] Birnberg, P.R.; Rao, S.S.; Lippincott, J.A. Octopine dehydrogenase of a Vinca rosea crown gall-tumor (1983), Phytochemistry, 22, 1345-1355.
[Mueller 2007] Mueller, A.; Janssen, F.; Grieshaber, M.K. Putative reaction mechanism of heterologously expressed octopine dehydrogenase from the great scallop, Pecten maximus (L) (2007), FEBS J., 274, 6329-6339.
[Smits 2008a] Smits, S.H.; Mueller, A.; Schmitt, L.; Grieshaber, M.K. A structural basis for substrate selectivity and stereoselectivity in octopine dehydrogenase from Pecten maximus (2008), J. Mol. Biol., 381, 200-211.
[Smits 2008b] Smits, S.H.; Mueller, A.; Grieshaber, M.K.; Schmitt, L. Coenzyme- and His-tag-induced crystallization of octopine dehydrogenase (2008), Acta Crystallogr. Sect. F, 64, 836-839.
[Smits 2010] Smits, S.H.; Meyer, T.; Mueller, A.; van Os, N.; Stoldt, M.; Willbold, D.; Schmitt, L.; Grieshaber, M.K. Insights into the mechanism of ligand binding to octopine dehydrogenase from Pecten maximus by NMR and crystallography (2010), PLoS ONE, 5, e12312.
[Vazquez-Dorado 2011] Vazquez-Dorado, S.; Sanjuan, A.; Comesana, A.S.; de Carlos, A. Identification of octopine dehydrogenase from Mytilus galloprovincialis (2011), Comp. Biochem. Physiol. B, 160, 94-103.
[van Os 2012] van Os, N.; Smits, S.H.; Schmitt, L.; Grieshaber, M.K. Control of D-octopine formation in scallop adductor muscle as revealed through thermodynamic studies of octopine dehydrogenase (2012), J. Exp. Biol., 215, 1515-1522.
[Lagana 2014] Lagana, G.; Barreca, D.; Giacobbe, S.; Bellocco, E. Anaerobiosis and metabolic plasticity of Pinna nobilis biochemical and ecological features (2014), Biochem. Syst. Ecol., 56, 138-143 .
[Murphy 2016] Murphy, J.W.; Richmond, R.H. Changes to coral health and metabolic activity under oxygen deprivation (2016), PeerJ, 4, e1956 .
[Watanabe 2015] Watanabe, S.; Sueda, R.; Fukumori, F.; Watanabe, Y. Characterization of flavin-containing opine dehydrogenase from bacteria (2015), PLoS ONE, 10, e0138434 .
[Morales 2017] Morales, A.E.; Cardenete, G.; Hidalgo, M.C.; Garrido, D.; Martin, M.V.; Almansa, E. Time course of metabolic capacities in paralarvae of the common octopus, Octopus vulgaris, in the first stages of life. Searching biomarkers of nutritional imbalance (2017), Front. Physiol., 8, 427 .
[Paolucci 2020] Paolucci, E.; Thuesen, E. Effects of osmotic and thermal shock on the invasive aquatic mudsnail Potamopyrgus antipodarum mortality and physiology under stressful conditions (2020), NeoBiota, 54, 1-22 .